A mathematical model


Rules and equations
- d(Q1int)/dt = Flow * (Cinsum - C1p) * 16.6667
- d(C2p)/dt = (Flow * (C1p - C2p) / V2p - PS2c * (C2p - C2isf) / V2p) * 0.0166667
- d(C2isf)/dt = PS2c * (C2p - C2isf) / V2isf * 0.0166667
- Q2 = (V2p * C2p + V2isf * C2isf) * 1000
- d(Q2int)/dt = Flow * (C1p - C2p) * 16.6667
- Cinsum = Cin + C2p * (1 - Clear)
- d(C1p)/dt = (Flow * (Cinsum - C1p) / V1p - PS1c * (C1p - C1isf) / V1p) * 0.0166667
- d(C1isf)/dt = PS1c * (C1p - C1isf) / V1isf * 0.0166667
- Q1 = (V1p * C1p + V1isf * C1isf) * 1000

Parameters
C1p0 = 0 mM; V2p = 0.06 ml/g; Q1int nmol/g; C1p mM; C2isf0 = 0 mM; PS1c = 1 ml/(g*min); Flow = 1 ml/(g*min); V1isf = 0.16 ml/g; Cin mM; Q2int nmol/g; V2isf = 0.16 ml/g; C2p mM
C1isf mM; PS2c = 1 ml/(g*min); C2p0 = 0 mM; C1isf0 = 0 mM; C2isf mM; V1p = 0.06 ml/g; Clear = 0.1

Initial assignments
- Q1int = (V1p * C1p0 + V1isf * C1isf0) * 1000
- C2p = C2p0
- C2isf = C2isf0
- Q2int = (V2p * C2p0 + V2isf * C2isf0) * 1000
- C1p = C1p0
- C1isf = C1isf0

This is Comp2x2Recirc_0 (Physiome JSim model).



MODEL NUMBER: 0285 MODEL NAME: Comp2x2Recirc SHORT DESCRIPTION: Dual comp2 flow-exchange models in series with recirculation and clearance. END DETAILED DESCRIPTION:
A two organ two comparmental model with recirculation for exchange between plasma and ISF in both organs, with an input function, Cin, defined at run time using the function generator. Set Clear to 0 for no clearance, clear to 1 for complete clearance (no recirculation).
DIAGRAM: __________________ __________________ |V1p C1p(t) | C1p(t) |V2p C2p(t) | C2p(t) Cin->--(+)->| |--->---->| |--->| ^ | ^ PS1c | Flow | ^ PS2c | | | ------|----------| -------|=--------| | | | v C1isf(t)| | v C2isf(t)| | | | | | | v Clear \_ |V1isf | |V2isf | | | -----------------| ------------------ | | Flow | -------------------------<----------------------------
KEY WORDS: compartment, compartmental, flow and exchange, mixing chamber, permeability, PS/F, washout, organ, multi-organ, Comp2x2Recirc, Tutorial
REFERENCES: Jacquez JA. Compartmental analysis in biology and medicine. 3rd ed.. Ann Arbor, MI: BioMedware, 1996, 514 pp.
REVISION HISTORY: 01/11/09 GR: Standardized formatting.
JSim SOFTWARE COPYRIGHT AND REQUEST FOR ACKNOWLEDGMENT OF USE:
JSim software was developed with support from NIH grants HL088516, and HL073598. Please cite these grants in any publication for which this software is used and send one reprint of published abstracts or articles to the address given below. Academic use is unrestricted. Software may be copied so long as this copyright notice is included.
Contact Information:
The National Simulation Resource, Director J. B. Bassingthwaighte, Department of Bioengineering, University of Washington, Seattle, WA 98195-5061